Deferasirox
Homo sapiens, Comparative Toxicogenomics Database, MeSH D000077588

Deferasirox results in decreased activity of protein:
- CDK2 (PMID 17631934)

Deferasirox results in decreased phosphorylation of protein:
- POLR2A (PMID 17631934)

Interactions in context:
- Deferasirox inhibits the reaction [CDK9 protein binds to CCNT1 protein] (PMID 17631934)

Effects on cell and tissue processes:
- Deferasirox results in increased apoptotic DNA fragmentation, in Liver, Cell Line, Tumor (PMID 16765341)
- Deferasirox affects cell cycle, in Liver, Cell Line, Tumor (PMID 16765341)
- Deferasirox results in increased cell death, in Liver, Cell Line, Tumor (PMID 16765341)
